Mck1 kinase is a new player in the DNA damage checkpoint pathway
Mck1 kinase is a new player in the DNA damage checkpoint pathway. Nerea Sanvisens Delgado, et al. PLoS Genet. 2019 Oct;15(10):e1008372. PMC6822710, F1

Upon DNA damage, Mck1, together with Dun1, antagonizes the repressor function of Crt1 via phosphorylation, which allows the derepression of RNR2/3/4 transcription. Meanwhile, Mck1 inhibits the expression of the RNR inhibitor Hug1 in a Crt1-independent manner. This mechanism allows the cell to maintain appropriate dNTPs levels according to the degree of stress. Yeast Mck1 has been shown to phosphorylate the cell cycle regulators Cdc6, Hst3, and Sld2, the calcineurin regulator Rcn1 to stimulate calcineurin signaling, Pyruvate Kinase 1 (Pyk1), and the PKA regulatory subunit Bcy1 and to have roles in meiosis, sporulation, and heat stress resistance.

Possible Homo sapiens genes, matched automatically to the figure's text: RNR4, RNR3, MT-RNR2, RNR2, RCN1, CDC6
